Curated chemical-gene interactions, Comparative Toxicogenomics Database
Organism: Homo sapiens

The compound results in increased expression of protein:
- PRL (PMID 15741000)

Compound: Doxapram (MeSH D004315)
